Ankrah2021 - Genome scale metabolic model of Drosophila gut microbe Acetobacter tropicalis (BioModels MODEL2002040004): Unassigned
Organism: Acetobacter tropicalis
14 reactions and 25 genes.

reaction | equation | compartment | EC | gene rule | PMID
PRODTHLOX | NADP+ + Protein dithiol <=> H+ + NADPH + Protein disulfide | cytoplasm | 1.8.1.8 | AtDm6_1739 | -
METALA1c | H2O + L-methionyl-L-alanine <=> L-Alanine + L-Methionine | cytoplasm | 3.4.11.18, 3.4.11.1, 3.4.11.23 | AtDm6_3492 or AtDm6_2120 or AtDm6_2461 or AtDm6_2198 | -
r0739: Alcohol dehydrogenase Bile acid biosynthesis EC:1.1.1.1 | NAD+ + 3alpha,7alpha,26-Trihydroxy-5beta-cholestane <=> H+ + NADH + 3alpha,7alpha-Dihydroxy-5beta-cholestan-26-al | cytoplasm | 1.1.1.1 | AtDm6_0021 or AtDm6_1541 or AtDm6_0318 or AtDm6_1153 | -
ACTNDH | R Acetoin + CoA + NAD+ <=> Acetaldehyde + Acetyl-CoA + H+ + NADH | cytoplasm | 2.3.1.190, 1.2.4.- | AtDm6_0618 and AtDm6_0617 and AtDm6_0616 | -
PYRDC: Pyruvate decarboxylase | H+ + Pyruvate <=> Acetaldehyde + CO2 | cytoplasm | 4.1.1.1 | AtDm6_0936 | -
HCO3E: HCO3 equilibration reaction | CO2 + H2O <=> H+ + Bicarbonate | cytoplasm | 4.2.1.1 | AtDm6_0695 | -
FRDOr | Reduced ferredoxin + H+ + NADP+ <=> Oxidized ferredoxin + NADPH | cytoplasm | 1.18.1.2 | AtDm6_2185 | -
SPODM: Superoxide dismutase | 2 H+ + 2 Superoxide anion => Hydrogen peroxide + O2 | cytoplasm | 1.15.1.1 | AtDm6_2538 or AtDm6_2439 or AtDm6_2061 | -
GRXR: Glutaredoxin reductase | glutaredoxin (oxidized) + 2 Reduced glutathione => glutaredoxin (reduced) + Oxidized glutathione | cytoplasm | 1.8.4.2 | AtDm6_0131 or AtDm6_3009 | -
UDCPGT: Undecaprenol-phosphate galactosephosphotransferase | 2 H+ + Undecaprenyl phosphate + UDPgalactose => Undecaprenyl diphosphate galactose + UMP | cytoplasm | 2.7.8.6 | AtDm6_1793 | -
ATPM: ATP maintenance requirement | ATP + H2O => ADP + H+ + Phosphate | cytoplasm | 3.6.1.15, 3.6.1.3, 3.6.1.5 | - | -
PAAMOR | Adenosine 5'-phosphosulfate + Reduced thioredoxin => AMP + 2 H+ + Sulfite + Oxidized thioredoxin | cytoplasm | 1.8.4.10 | AtDm6_2964 | -
TRDOXOX | H2O + Peptide-L-methionine + Oxidized thioredoxin <=> Peptide-L-methionine (R)-S-oxide + Reduced thioredoxin | cytoplasm | 1.8.4.12 | AtDm6_1694 | -
THIORDXi: Hydrogen peroxide reductase (thioredoxin) | Hydrogen peroxide + Reduced thioredoxin => 2 H2O + Oxidized thioredoxin | cytoplasm | 1.11.1.16 | (AtDm6_0378 and AtDm6_3656) or AtDm6_0378 | -

Genes: AtDm6_2964, AtDm6_1739, AtDm6_3492, AtDm6_2120, AtDm6_2461, AtDm6_2198, AtDm6_0021, AtDm6_1541, AtDm6_0318, AtDm6_1153, AtDm6_0618, AtDm6_0617, AtDm6_0616, AtDm6_0695, AtDm6_0936, AtDm6_2185, AtDm6_2538, AtDm6_2439, AtDm6_2061, AtDm6_0378, AtDm6_3656, AtDm6_0131, AtDm6_3009, AtDm6_1694, AtDm6_1793